WDR20 (Homo sapiens): relations recorded in Comparative Toxicogenomics Database

WDR20 is affected by Arsenic [PMID 25304211]; Copper [PMID 24690739]; FR900359 [PMID 37730182]; Zinc deficiency [PMID 18593933]; benzo[a]pyrene diol epoxide I [PMID 19150397]; bisphenol A [PMID 25181051, 26063408, 29275510, 31601247]; caffeine [PMID 35688186]; crocidolite asbestos [PMID 18687144]; deoxynivalenol [PMID 31863870, 35307453]; disulfiram [PMID 24690739]; formaldehyde [PMID 20655997]; hydrogen peroxide [PMID 18951874]; methylmercury chloride [PMID 28001369]; theophylline [PMID 18951874]; valproic acid [PMID 28001369].